Ligand: UDP
Type: metabolite

Targets:
- GPR17 [GPR17] (agonist; pEC50 6.0-8.8; human; PMID 20148890, 16990797)
- Kir6.1 [Kcnj8] (activator, agonist; mouse; PMID 9130167)
- P2Y14 receptor [P2RY14] (agonist, full agonist; pEC50 7.1; human; PMID 19759354)
- P2Y14 receptor [P2ry14] (agonist, full agonist; pIC50 6.5; rat; PMID 18252808)
- P2Y6 receptor [P2RY6] (agonist, full agonist, selective; pEC50 6.5; human; PMID 8670200)